Relations between molecules in a Homo sapiens pathway from PathBank.
The pairs below are inferred automatically from reactions and complexes. Any citations are for those, not for the pair itself.

- CBS catalyses a step that precedes the step catalysed by CTH [PMID 681363, 6456763, 10052942, 10212249, 11524006, 19261609 and 1 more].
- water is consumed under control of CTH.
- Each of L-serine, homocysteine is consumed under control of CBS.
- L-cystathionine is consumed under control of CTH [PMID 10212249, 10727430, 15189131, 19261609].
- water is used to produce 2-oxobutanoic acid, L-cysteine, ammonia.
- L-serine is used to produce water; L-cystathionine [PMID 681363, 9790750].
- homocysteine is used to produce L-cystathionine, water.
- L-cystathionine is used to produce 2-oxobutanoic acid, ammonia [PMID 10212249, 19261609]; L-cysteine [PMID 10727430, 15189131].
- CBS controls production of water; L-cystathionine [PMID 10052942, 11524006].
- CTH controls production of ammonia [PMID 6456763, 10212249, 11578145, 16037612, 16444005, 17451884 and 2 more]; L-cysteine [PMID 10727430, 15189131]; 2-oxobutanoic acid [PMID 6456763, 10212249, 11578145, 16037612, 16444005, 19261609].
- water reacts with L-cystathionine.
- L-serine reacts with homocysteine.

Genes (2): CBS, CTH
Small molecules (7): 2-oxobutanoic acid; L-cystathionine; L-cysteine; L-serine; ammonia; homocysteine; water

Pathway: Homocysteine Degradation